Fucosterol (cpd05721) in ModelSEED biochemistry

formula C29H48O, charge 0, mass 412.0; SMILES C/C=C(\CC[C@@H](C)[C@H]1CC[C@H]2[C@@H]3CC=C4C[C@@H](O)CC[C@]4(C)[C@H]3CC[C@]12C)C(C)C; InChIKey OSELKOCHBMDKEJ-JUGJNGJRSA-N

Synonyms: (24E)-24-n-propylidenecholesterol; (24E)-stigmasta-5,24(28)-dien-3beta-ol; (3beta,24E)-stigmasta-5,24(28)-dien-ol

KEGG C08817; MetaCyc CPD-22095

Formed in:
- S-Adenosyl-L-methionine + 24-Methylenecholesterol <=> S-Adenosyl-homocysteine + H+ + Fucosterol (rxn57032)
Consumed in:
- NADPH + H+ + Fucosterol => NADP + gamma-Sitosterol (rxn58761)
- NADP + Fucosterol <=> NADPH + H+ + 5-dehydroisoavenasterol (rxn60602)